Reaction: water (CHEBI:15377) + dipeptide zwitterion (CHEBI:90799) => 2 L-alpha-amino acid zwitterion (CHEBI:59869)

Catalytic residues:
- His723 (His690 in PDB 1pwv chain A, CATH 3.40.390.10): metal ligand
- His719 (His686 in PDB 1pwv chain A, CATH 3.40.390.10): metal ligand
- Glu768 (Glu735 in PDB 1pwv chain A, CATH 3.40.390.10): metal ligand
- Glu720 (Glu687 in PDB 1pwv chain A, CATH 3.40.390.10): proton acceptor, proton donor
- Tyr761 (Tyr728 in PDB 1pwv chain A, CATH 3.40.390.10): electrostatic stabiliser

Mechanism proposal 1 (rating 3 of 3): The active site is centred around a structural zinc cation coordinated by a strictly conserved HExxH+E motif. The zinc ion is directly coordinated by the two histidines of the motif (His719 and His723) , by Glu 735 and by a water molecule. Glu 687 acts as a general base to activate the water molecule for nucleophilic attack by deprotonation and also by further polarization by Zn2+. The activated water can then attack the carbonyl of the peptide bond and form the tetrahedral intermediate which is stabilised by hydrogen bonding with Tyr728 and coordination to Zn2+ which together serve as an oxyanion hole. The oxyanion can the initiate an elimination to start the collapse of the intermediate and the cleavage of the peptide bond. The kinetically favoured products of this reaction are the carboxyanion and the amine cation, thus in a final step the N-terminal amine deprotonates the C-terminal carboxyacid.
Step 1. Glu687 deprotonates water which activates water to attack the carbonyl of the peptide bond by nucleophilc addition. This results in the coordination of the oxyanion to Zinc. Tyr728 and Zn interaction with the negatively charged oxygen of the carbonyl serves as an oxyanion hole which stabilises the transition state.
Step 2. The oxyanion initaites an elimination which results in the cleavage of the peptide bond. The N-terminal product accepts a proton from Glu687.
Step 3. The N-terminal product deprotonates the C-terminal product to produce the kinetically favourable products.
Chemical components: bimolecular nucleophilic addition, native state of cofactor regenerated, native state of enzyme regenerated, overall product formed, rate-determining step, coordination, unimolecular elimination by the conjugate base, decoordination from a metal ion, intermediate collapse, cofactor used, coordination to a metal ion, heterolysis, overall reactant used, intermediate formation, proton transfer
References: (PMID:11700563); (PMID:9573135); (PMID:14672720); (PMID:14697216); doi:10.1007/s00214-010-0765-z

The enzyme is anthrax lethal factor endopeptidase (EC 3.4.24.83), M-CSA entry 641. Reference protein: lef (P15917) of Bacillus anthracis.
Lethal Factor is critical in anthrax pathogenesis, by acting as a specific protease cleaving members of the MAPKK (mitogen-activated protein kinase kinase) family at their amino termini with its commonly cleaving at the sequence BBBBxHxH, where B denotes a basic amino acid Arg or Lys and H denotes a hydrophobic amino acid. This results in signalling pathway inhibition. The catalytic domain of this enzyme is distantly related to the zinc metalloprotease family.The implications of finding targets for inhibition of anthrax lethal factor are obvious and so the catalytic details of this enzyme should be highly important especially due to its use in biological warfare and when inhaled is fatal.
